Relations of Homo sapiens YTHDF3-DT in Comparative Toxicogenomics Database, through Pathway Commons

YTHDF3-DT is affected by bisphenol A [PMID 33670352].